# L10_leader regulon

Organism: Streptococcus pyogenes M1 GAS
Source: RegPrecise 3
Regulator type: RNA regulatory element
Size: 2 genes in 1 operons
Method: comparative genomics reconstruction; positions are relative to the first gene's start codon

Regulated operons:
Operon rplJ-rplL
  Element: TTTTGATAAAAAACT... at -164 (score 81.8)
  rplJ (SPy1072): LSU ribosomal protein L10p (P0)
  rplL (SPy1073): LSU ribosomal protein L7/L12 (P1/P2)

Biological process: Ribosome biogenesis
Regulator family: RF00557
Regulog: L10_leader - Streptococcaceae
